27-hydroxycholesterol
Sus, Comparative Toxicogenomics Database, MeSH C076996

Interactions in context:
- [CYP27A1 protein results in increased hydroxylation of Cholesterol] which results in increased chemical synthesis of 27-hydroxycholesterol (PMID 8443234)
